MNXR205258: reaction in the MetaNetX namespace

Reaction: (2E)-dodecenoyl-CoA (MNXM1104661) + O2 (MNXM735438) = 4(S)-hydroxy-dodec-6Z-enoate (MNXM1560382) + CoA (MNXM727276)
Not balanced or not checked.
Compounds:
- (2E)-dodecenoyl-CoA (MNXM1104661; chebi:57330), C33H52N7O17P3S, charge -4, SMILES CCCCCCCCC/C=C/C(=O)SCCNC(=O)CCNC(=O)[C@H](O)C(C)(C)COP(=O)([O-])OP(=O)([O-])OC[C@H]1O[C@@H](N2C=NC3=C2N=CN=C3N)[C@H](O)[C@@H]1OP(=O)([O-])[O-]
- O2 (MNXM735438; chebi:15379), O2, charge 0, SMILES O=O
- 4(S)-hydroxy-dodec-6Z-enoate (MNXM1560382; vmhM:CE5322), C12H21O3, charge -1, SMILES CCCCC/C=C\CC(O)CCC(=O)[O-]
- CoA (MNXM727276; chebi:57287), C21H32N7O16P3S, charge -4, SMILES CC(C)(COP(=O)([O-])OP(=O)([O-])OC[C@H]1O[C@@H](N2C=NC3=C2N=CN=C3N)[C@H](O)[C@@H]1OP(=O)([O-])[O-])[C@@H](O)C(=O)NCCC(=O)NCCS

The same reaction in each source database:
- VMH HMR_1227: Coenzyme A + 4(S)-hydroxy-dodec-6Z-enoate => O2 + h + trans-Dodec-2-enoyl-CoA
